A KEGG ortholog group

Reactions catalysed:
* 2 Malonyl-CoA + Acyl-carrier protein + 2 NADPH + 2 H+ + S-Adenosyl-L-methionine <=> (S)-2-Methylbutanoyl-[acp] + 2 CoA + 2 CO2 + 2 NADP+ + S-Adenosyl-L-homocysteine + H2O (R11445)

Pathways:
* Biosynthesis of various other secondary metabolites (map00997)
* Metabolic pathways (map01100)
* Biosynthesis of secondary metabolites (map01110)

Modules:
* Lovastatin biosynthesis, malonyl-CoA => lovastatin acid (M00893)

Functional classification:
* KEGG Orthology (KO) > Brite Hierarchies > Protein families: metabolism > Polyketide biosynthesis proteins
* Enzymes > 2. Transferases > 2.3  Acyltransferases > 2.3.1  Transferring groups other than aminoacyl groups > 2.3.1.244  this ortholog
* Polyketide biosynthesis proteins > Polyketide synthase (PKS) > Iterative type I PKS > Fungal nonreducing PKS (NR-PKS)

This ortholog is 2-methylbutanoate polyketide synthase.
KEGG ortholog K20984
Symbol: LOVF
EC: 2.3.1.244

References:
* Kennedy J et al. Modulation of polyketide synthase activity by accessory proteins during lovastatin biosynthesis. Science 284:1368-72 (1999) doi:10.1126/science.284.5418.1368
